5-methylaminomethyl-S-(2E)-geranyl-thiouridine(34) in tRNA (cpd42739) in ModelSEED biochemistry

Formed in:
- Geranyldiphosphate + 5-methylaminomethyl-2-thiouridine(34) in tRNA <=> PPi + 5-methylaminomethyl-S-(2E)-geranyl-thiouridine(34) in tRNA (rxn48880)
Consumed in:
- H+ + Selenophosphate + 5-methylaminomethyl-S-(2E)-geranyl-thiouridine(34) in tRNA <=> (2E)-thiogeraniol + 5-methylaminomethyl-2-(Se-phospho)selenouridine(34) in tRNA (rxn54813)